Candidate Homo sapiens genes, from OCR of the figure and alias matching: WG, APC, POP1

Caption: Model for Wnt signaling in the early C. elegans embryo. The Wnt pathway in the early C. elegans embryo (B) is contrasted to the ‘canonical’ pathway derived from experimental data from other organisms (A; see ). In this diagram, the signaling cell is drawn above the responding cell. As shown in B, Wnt signaling is required for both EMS mitotic spindle orientation (left) and endoderm specification (right), although there may be separate signaling ligands for these two processes (; ; A. Schlesinger et al., unpubl.). gsk-3 may represent a branchpoint in the EMS Wnt pathway, regulating both endoderm induction and mitotic spindle orientation. Not depicted but also possible are arrows from gsk-3 directly to the EMS spindle, and directly to the cytoskeleton during endoderm induction. In contrast to the roles of pan and LEF-1, which are converted into activators by Wnt signaling, pop-1 acts purely as a repressor in the C. elegans pathway (). Release from POP-1-mediated repression of endoderm occurs not in EMS but in its posterior daughter, E.
Paper: Wnt pathway components orient a mitotic spindle in the early Caenorhabditis elegans embryo without requiring gene transcription in the responding cell. Ann Schlesinger, et al. Genes Dev. 1999 Aug 1;13(15):2028-2038. PMC316921, Figure 6
Pathway figure: Wnt signaling in the early C. elegans embryo
